MNXR164739: reaction in the MetaNetX namespace

Reaction: 7-demethylmitomycin A (MNXM1107804) = carbamoylated 9beta-mitosane core (MNXM819320)
Not balanced or not checked.
Compounds:
- 7-demethylmitomycin A (MNXM1107804; chebi:85419), C15H17N3O6, charge 0, SMILES CO[C@@]12[C@H](COC(N)=O)C3=C(C(=O)C(C)=C(O)C3=O)N1C[C@@H]1N[C@@H]12
- carbamoylated 9beta-mitosane core (MNXM819320; metacycM:CPD-21967), C14H17N3O6, charge 0, SMILES NC(=O)OC[C@@H]1C2=C(O)C=C(C(=O)[O-])C=C2N2C[C@H]([NH3+])[C@@H](O)C12

The same reaction in each source database:
- MetaCyc RXN-20320: carbamoylated 9beta-mitosane core => 6-demethylmitomycin A
